Ciliary functions of cystoproteins: mechanosensation and cell cycle control
Polycystic kidney diseases: From molecular discoveries to targeted therapeutic strategies. O. Ibraghimov-Beskrovnaya, et al. Cell Mol Life Sci. 2008 Feb;65(4):605-619. PMC2775119, F3

Ciliary functions of cystoproteins: mechanosensation and cell cycle control. Polycystin-1 (PC-1), polycystin-2 (PC-2) and other cystoproteins (not shown) are expressed in primary cilia, basal bodies or centrosomes. The primary cilium forms in fully differentiated cells in the G0 phase of the cell cycle. A cilium protrudes from the basal body (centrosome) formed by two centrioles, a mother centriole (blue cylinder) and a daughter centriole (orange cylinder). As cells enter the cell cycle, the cilium is resorbed, and the centrosome can act as a mitotic spindle pole organizer. Flow-induced bending of cilia in renal epithelial cells triggers Ca2+ influx mediated by PC-2 in association with PC-1.The role of ciliary proteins in cell cycle control is supported by several findings: (1) In the normal state, PC-2 sequesters Id2 [proproliferative helix-loop-helix (HLH) protein] in the cytoplasm, preventing it from entering the nucleus. In PKD, when PC-1 or PC-2 are inactivated, Id2 translocates to the nucleus and interacts with E-protein, blocking its ability to induce growth-suppressive genes and resulting in increased activity of cdk2 and activation of cell proliferation; (2) PC-1 can activate the JAK/STAT signaling pathway, resulting in the induction of p21waf1 and cell cycle arrest in G0 and G1; (3) The intraflagellar transport component IFT88/polaris is capable of controlling G1/S transition of the cell cycle. IFT88/polaris remains associated with the centrosome throughout the cell cycle, where it forms a complex with Che-1, thus modulating its binding to Rb protein.

Candidate Homo sapiens genes, from OCR of the figure and alias matching: IFT88, PC, CDK1, CDK6, CDK5, CDK4, ID2, CDK2
